Category: inhibitory_lilrs
Organism: Homo sapiens
Source: CellPhoneDB, receptor class

Members (3):
1. LILRB1, LILRB2, LILRB4